# UPK1B
Organism: Homo sapiens
Identifier: O75841
Protein name: Uroplakin-1b

Regulation collected from pathway and interaction resources:
1. SP1 (Transcription factor Sp1) induces transcription of UPK1B [HTRI, HTRIdb, DoRothEA confidence D; PMID 16354592]

Intercellular roles and location: cell surface, ecm, extracellular, plasma membrane transmembrane, receptor, transmembrane